snai1a (ZFIN:ZDB-GENE-990415-255)
GO-CAM causal activity model. Organism: Danio rerio.

Annotated activities:
- snai1a has NF-kappaB binding [physical interaction: PMID 19307597]
- snai1a acts causally upstream of or within epithelial to mesenchymal transition [mutant phenotype: PMID 15129296]
- snai1a acts causally upstream of or within dorsal/ventral pattern formation [mutant phenotype: PMID 22522081]
- snai1a acts causally upstream of or within cell migration involved in gastrulation [mutant phenotype: PMID 15129296]
- snai1a acts causally upstream of or within mesodermal cell migration [mutant phenotype: PMID 17965052]
- snai1a acts causally upstream of or within gastrulation [direct assay: PMID 16282981]
- snai1a has zinc ion binding [sequence similarity: PMID 8306877]
Other statements:
- snai1a (located in nucleus) [mutant phenotype: PMID 15129296]